ganoderol B
Rattus norvegicus, Comparative Toxicogenomics Database, MeSH C521787

Ganoderol B results in decreased activity of protein:
- Srd5a1 (PMID 17499997)
